Neural regulation of the UES
Retrograde cricopharyngeus dysfunction (R-CPD), also known as inability to belch syndrome—a narrative review. Anders Lehmann, et al. Transl Gastroenterol Hepatol. 2026;11(NA). PMC13263964, F3

Neural regulation of the UES. Contraction of the striated muscle of the UES (CP, IPC and PE) is modulated by motoneurons in N. ambiguus. With belching (A), rapid gaseous distention of the esophagus activates vagal mucosal mechanosensitive afferents [1] resulting in stimulation of N. tractus solitarius neurons that project to area postrema [2] and ultimately activate the belch pattern generator [3]. The belch pattern generator, the precise locus of which is unknown, strongly inhibits the N. ambiguus motoneurons projecting to the UES (indicated by the red neuron) [4] causing UES relaxation [5] and stimulates the thyrohyoideus muscle via spinal C1 neurons and the hypoglossal nerve to pull the UES open (green neurons) [6] and facilitate belching. Area postrema is also essential in activation of the vomiting pattern generator (the precise location of which is also unknown) which shares some of the motor outputs of the belch pattern generator. (B) On the other hand, with slow distention of the proximal esophagus such as occurs during balloon distention (pictured) or liquid gastroesophageal reflux, the vagal afferents originating from mechanoreceptors in the esophageal muscularis [1] dominate, activating a different pathway in N. tractus solitarius [2] that stimulates the N. ambiguus motoneurons projecting to the UES resulting in UES contraction [3]. In this case, the inhibitory area postrema pathway is bypassed. This pathway is also activated by numerous other reflexes as well as subconscious/volitional control (detailed in the box). Ultimately, whether the net result of an esophageal stimulus is of UES opening or UES contraction depends on the balance of outputs from pathway A and pathway B. Note that in A and B, no distinction has been made between mono- and polysynaptic circuits. Figure used with permission of the Ken Griffin Esophageal Center at Northwestern. CP, cricopharyngeus; IPC, inferior pharyngeal constrictor; N., nucleus; PE, proximal esophagus; UES, upper esophageal sphincter
